NFKB and NLRP3 signaling pathways in PH
Signaling pathways and targeted therapy for pulmonary hypertension. Joseph Adu-Amankwaah, et al. Signal Transduct Target Ther. 2025;10(NA). PMC12209467, F5

NF-κB and NLRP3 signaling pathways in PH. a NF-κB signaling pathway and targeted therapy in PH. PDGF, hypoxia, MCT and cigarette smoke activate NF-κB in PASMCs and PAECs, promoting proliferation, resistance to apoptosis, and inflammation via p65 nuclear translocation, HIF-1α activation, and CaSR upregulation. In hypoxia-PH, NLRC3 and PGC-1α are reduced, leading to activation of p65 in PAECs, which drives apoptosis, migration, and EndMT. In IPAH, NF-κB is activated in macrophages, promoting inflammation. NF-κB inhibition can alleviate PH using agents like IMD-0354, Simvastatin, Atorvastatin, Ruscogenin, Prednisolone, ad-A20, BAY11-7082, Nicorandil, and TRE. IKK IκB kinase, IκB inhibitor of NF-κB, HIF-1α hypoxia-inducible factor 1-alpha, EV extracellular vesicle, HDAC10 histone deacetylase 10, CaSR calcium-sensing receptor, NLRC3 NLR family CARD domain-containing protein 3, PGC-1α peroxisome proliferator-activated receptor gamma coactivator-1 alpha, EndMT endothelial-to-mesenchymal transition, IPAH idiopathic pulmonary arterial hypertension, NF-κB nuclear factor kappa B, PASMC pulmonary artery smooth muscle cell, PAEC pulmonary artery endothelial cell, TRE triterpenoid, TGF-β transforming growth factor-β, VPO1 vascular peroxidase 1, PTPL1 protein tyrosine phosphatase L1, HOCl hypochlorous acid, MCT monocrotaline. b NLRP3 signaling pathway and targeted therapy in PH. Su/Hx-PAH activates NLRP3 in PAECs, causing proliferation, apoptosis resistance, and pyroptosis. In macrophages, this trigger activates NLRP3, promoting inflammation and IL-1β release. In IPAH and Su/Hx-PAH, NLRP3 is activated in PASMCs, inducing pyroptosis and proliferation. In MCT-PH, NLRP3 activation in monocytes and cardiomyocytes drives hypertrophy and mitochondrial dysfunction. NLRP3 activation contributes to PH progression. PNU-282987 and Astragaloside IV inhibit NLRP3 in macrophages and PAECs. PAEC pulmonary artery endothelial cell, ROS reactive oxygen species, NLRP3 NLR family pyrin domain containing 3, Su/Hx-PAH SU5416-hypoxia-induced pulmonary arterial hypertension, GPR146 G-protein coupled receptor 146, MCT monocrotaline, HMGB1 high-mobility group box 1, STING stimulator of interferon genes, IL-1β interleukin-1 beta, SOD2 superoxide dismutase 2, IPAH idiopathic pulmonary arterial hypertension, MCT-PH monocrotaline-induced pulmonary hypertension, PNU-282987 a selective α7-nicotinic acetylcholine receptor agonist, Astragaloside IV an active compound from Astragalus membranaceus

Automatic matches of the figure's words to Homo sapiens gene names (unchecked): NLRC3, CASR, HDAC10, MIR1249, NLRP3, SOD2, KIF23, GPR146
